Left side:
- cyclohexanecarbaldehyde: CHEBI:197359; formula C7H12O, charge 0; SMILES O=CC1CCCCC1
- hydrogen cyanide: CHEBI:18407; formula CHN, charge 0; SMILES C#N
Right side:
- (2S)-2-cyclohexyl-2-hydroxyacetonitrile: CHEBI:197360; formula C8H13NO, charge 0; SMILES N#C[C@@H](O)C1CCCCC1
Reaction SMILES (left to right): [H]C(=O)C1CCCCC1.C#N>>N#C[C@@H](O)C1CCCCC1
Status: approved, chemically balanced.

Enzymes curated in Swiss-Prot (2 proteins, 2 organisms):
- Hevea brasiliensis (Para rubber tree) (Siphonia brasiliensis): HNL, (S)-hydroxynitrile lyase (P52704; experimental)
- Manihot esculenta (Cassava) (Jatropha manihot): HNL, (S)-hydroxynitrile lyase (P52705; experimental)

These participants make up RHEA:77423: cyclohexanecarbaldehyde + hydrogen cyanide = (2S)-2-cyclohexyl-2-hydroxyacetonitrile
Gene Ontology function: GO:0052891 aliphatic (S)-hydroxynitrile lyase activity
Comment: Published in: Förster S., Roos J., Effenberger F., Wajant H. and Sprauer A. The first recombinant hydroxynitrile lyase and its application in the synthesis of (S)-cyanohydrins. Angew. Chem. Int. Ed. Engl. 35:437-439 (1996) DOI=10.1002/anie.199604371
Specific form of: a monosubstituted aliphatic (S)-hydroxynitrile = an aldehyde + hydrogen cyanide (RHEA:56588)
